2-keto-3-deoxy-L-rhamnonate aldolase
Rhea reaction RHEA:25784

Enzyme classification: EC 4.1.2.53, 2-keto-3-deoxy-L-rhamnonate aldolase
Equation: 2-dehydro-3-deoxy-L-rhamnonate = (S)-lactaldehyde + pyruvate
Left side:
- 2-dehydro-3-deoxy-L-rhamnonate: CHEBI:58371; formula C6H9O5, charge -1; SMILES C[C@H](O)[C@H](O)CC(=O)C(=O)[O-]
Right side:
- (S)-lactaldehyde: CHEBI:18041; formula C3H6O2, charge 0; SMILES C[C@H](O)C=O
- pyruvate: CHEBI:15361; formula C3H3O3, charge -1; SMILES CC(=O)C(=O)[O-]
Reaction SMILES (left to right): C[C@H](O)[C@H](O)CC(=O)C(=O)[O-]>>[H]C(=O)[C@H](C)O.CC(=O)C(=O)[O-]
Status: approved, chemically balanced.
Gene Ontology function: GO:0106099 2-keto-3-deoxy-L-rhamnonate aldolase activity
Cross-references: KEGG R02261; MetaCyc RXN0-5433

Enzymes curated in Swiss-Prot (33 proteins, 33 organisms):
- Escherichia coli (strain K12): rhmA, 2-keto-3-deoxy-L-rhamnonate aldolase (P76469; experimental; PMID:18754683)
- Escherichia coli (strain ATCC 8739 / DSM 1576 / NBRC 3972 / NCIMB 8545 / WDCM 00012 / Crooks): rhmA, 2-keto-3-deoxy-L-rhamnonate aldolase (B1IXU2; by sequence model)
- Escherichia coli (strain K12 / DH10B): rhmA, 2-keto-3-deoxy-L-rhamnonate aldolase (B1X8V8; by sequence model)
- Escherichia coli (strain K12 / MC4100 / BW2952): rhmA, 2-keto-3-deoxy-L-rhamnonate aldolase (C4ZU87; by sequence model)
- Escherichia coli (strain SMS-3-5 / SECEC): rhmA, 2-keto-3-deoxy-L-rhamnonate aldolase (B1LLJ9; by sequence model)
- Escherichia coli (strain UTI89 / UPEC): rhmA, 2-keto-3-deoxy-L-rhamnonate aldolase (Q1R9H0; by sequence model)
- Escherichia coli O157:H7: rhmA, 2-keto-3-deoxy-L-rhamnonate aldolase (Q8XE09; by sequence model)
- Escherichia coli O17:K52:H18 (strain UMN026 / ExPEC): rhmA, 2-keto-3-deoxy-L-rhamnonate aldolase (B7N5L0; by sequence model)
- Escherichia coli O1:K1 / APEC: rhmA, 2-keto-3-deoxy-L-rhamnonate aldolase (A1AD97; by sequence model)
- Escherichia coli O45:K1 (strain S88 / ExPEC): rhmA, 2-keto-3-deoxy-L-rhamnonate aldolase (B7MG11; by sequence model)
- Escherichia coli O6:H1 (strain CFT073 / ATCC 700928 / UPEC): rhmA, 2-keto-3-deoxy-L-rhamnonate aldolase (Q8FFN0; by sequence model)
- Escherichia coli O6:K15:H31 (strain 536 / UPEC): rhmA, 2-keto-3-deoxy-L-rhamnonate aldolase (Q0TFJ7; by sequence model)
- Escherichia coli O7:K1 (strain IAI39 / ExPEC): rhmA, 2-keto-3-deoxy-L-rhamnonate aldolase (B7NN63; by sequence model)
- Escherichia coli O81 (strain ED1a): rhmA, 2-keto-3-deoxy-L-rhamnonate aldolase (B7MXS6; by sequence model)
- Escherichia coli O9:H4 (strain HS): rhmA, 2-keto-3-deoxy-L-rhamnonate aldolase (A8A2B1; by sequence model)
- Klebsiella pneumoniae subsp. pneumoniae (strain ATCC 700721 / MGH 78578): rhmA, 2-keto-3-deoxy-L-rhamnonate aldolase (A6TBU6; by sequence model)
- Salmonella agona (strain SL483): rhmA, 2-keto-3-deoxy-L-rhamnonate aldolase (B5EZG8; by sequence model)
- Salmonella choleraesuis (strain SC-B67): rhmA, 2-keto-3-deoxy-L-rhamnonate aldolase (Q57M64; by sequence model)
- Salmonella dublin (strain CT_02021853): rhmA, 2-keto-3-deoxy-L-rhamnonate aldolase (B5FNS9; by sequence model)
- Salmonella enteritidis PT4 (strain P125109): rhmA, 2-keto-3-deoxy-L-rhamnonate aldolase (B5R262; by sequence model)
- Salmonella gallinarum (strain 287/91 / NCTC 13346): rhmA, 2-keto-3-deoxy-L-rhamnonate aldolase (B5RCB4; by sequence model)
- Salmonella heidelberg (strain SL476): rhmA, 2-keto-3-deoxy-L-rhamnonate aldolase (B4TBF6; by sequence model)
- Salmonella newport (strain SL254): rhmA, 2-keto-3-deoxy-L-rhamnonate aldolase (B4SYW1; by sequence model)
- Salmonella paratyphi A (strain AKU_12601): rhmA, 2-keto-3-deoxy-L-rhamnonate aldolase (B5BCQ6; by sequence model)
- Salmonella paratyphi A (strain ATCC 9150 / SARB42): rhmA, 2-keto-3-deoxy-L-rhamnonate aldolase (Q5PI50; by sequence model)
- Salmonella paratyphi B (strain ATCC BAA-1250 / SPB7): rhmA, 2-keto-3-deoxy-L-rhamnonate aldolase (A9N5C4; by sequence model)
- Salmonella paratyphi C (strain RKS4594): rhmA, 2-keto-3-deoxy-L-rhamnonate aldolase (C0Q079; by sequence model)
- Salmonella schwarzengrund (strain CVM19633): rhmA, 2-keto-3-deoxy-L-rhamnonate aldolase (B4TPH2; by sequence model)
- Salmonella typhi: rhmA, 2-keto-3-deoxy-L-rhamnonate aldolase (Q8Z549; by sequence model)
- Salmonella typhimurium (strain LT2 / SGSC1412 / ATCC 700720): rhmA, 2-keto-3-deoxy-L-rhamnonate aldolase (Q8ZNG0; by sequence model)
- Shigella boydii serotype 4 (strain Sb227): rhmA, 2-keto-3-deoxy-L-rhamnonate aldolase (Q31Z78; by sequence model)
- Shigella dysenteriae serotype 1 (strain Sd197): rhmA, 2-keto-3-deoxy-L-rhamnonate aldolase (Q32DU2; by sequence model)
- Shigella sonnei (strain Ss046): rhmA, 2-keto-3-deoxy-L-rhamnonate aldolase (Q3YZW1; by sequence model)

Literature: PMID:18754693, PMID:18754683, PMID:31914410
